Taurocholic Acid
Danio rerio, Comparative Toxicogenomics Database, MeSH D013656

Interactions in context:
- SLCO1D1 protein results in increased transport of Taurocholic Acid (PMID 26055554)

Effects on cell and tissue processes:
- [[chromic chloride results in increased abundance of Chromium] which affects bile acid metabolic process] which results in increased abundance of Taurocholic Acid, in Embryo, Nonmammalian (PMID 36727205)
- [[Potassium Dichromate results in increased abundance of Chromium] which affects bile acid metabolic process] which results in increased abundance of Taurocholic Acid, in Embryo, Nonmammalian (PMID 36727205)
- [Cadmium affects metabolic process] which results in decreased abundance of Taurocholic Acid, in Intestines (PMID 39288879)
- [[Cadmium co-treated with [Polypropylenes results in increased abundance of Microplastics]] affects metabolic process] which results in decreased abundance of Taurocholic Acid, in Intestines (PMID 39288879)
- [[Cadmium co-treated with [Polyvinyl Chloride results in increased abundance of Microplastics]] affects metabolic process] which results in decreased abundance of Taurocholic Acid, in Intestines (PMID 39288879)
- [[Polypropylenes results in increased abundance of Microplastics] which affects metabolic process] which results in decreased abundance of Taurocholic Acid, in Intestines (PMID 39288879)
- [[Polyvinyl Chloride results in increased abundance of Microplastics] which affects metabolic process] which results in decreased abundance of Taurocholic Acid, in Intestines (PMID 39288879)
- Cadmium Chloride inhibits the reaction [Taurocholic Acid results in increased olfactory behavior], in Embryo, Nonmammalian (PMID 29890505)
- Cadmium Chloride inhibits the reaction [[Taurocholic Acid results in increased olfactory behavior] which results in increased response to odorant], in Embryo, Nonmammalian (PMID 29890505)
- Cadmium Chloride promotes the reaction [Zinc Sulfate inhibits the reaction [Taurocholic Acid results in increased olfactory behavior]], in Embryo, Nonmammalian (PMID 29890505)
- Cadmium Chloride promotes the reaction [Zinc Sulfate inhibits the reaction [[Taurocholic Acid results in increased olfactory behavior] which results in increased response to odorant]], in Embryo, Nonmammalian (PMID 29890505)
- Taurocholic Acid results in increased olfactory behavior, in Embryo, Nonmammalian (PMID 29890505)
- [Taurocholic Acid results in increased olfactory behavior] which results in increased response to odorant, in Embryo, Nonmammalian (PMID 29890505)
- Zinc Sulfate affects the reaction [Cadmium Chloride inhibits the reaction [Taurocholic Acid results in increased olfactory behavior]], in Embryo, Nonmammalian (PMID 29890505)
- Zinc Sulfate affects the reaction [Cadmium Chloride inhibits the reaction [[Taurocholic Acid results in increased olfactory behavior] which results in increased response to odorant]], in Embryo, Nonmammalian (PMID 29890505)
- Zinc Sulfate inhibits the reaction [Taurocholic Acid results in increased olfactory behavior], in Embryo, Nonmammalian (PMID 29890505)
- Zinc Sulfate inhibits the reaction [[Taurocholic Acid results in increased olfactory behavior] which results in increased response to odorant], in Embryo, Nonmammalian (PMID 29890505)
